# tRNA (cytosine34-C5)-methyltransferase
EC 2.1.1.203
Class: Transferases > Transferring one-carbon groups > Methyltransferases
Systematic name: S-adenosyl-L-methionine:tRNA (cytosine34-C5)-methyltransferase
Also called: hTrm4 Mtase; hTrm4 methyltransferase; hTrm4 (gene name); tRNA:m5C-methyltransferase (ambiguous)

## Reaction
* S-adenosyl-L-methionine + cytosine34 in tRNA precursor = S-adenosyl-L-homocysteine + 5-methylcytosine34 in tRNA precursor

## Reactions in KEGG
* S-Adenosyl-L-methionine + tRNA cytosine <=> S-Adenosyl-L-homocysteine + tRNA containing 5-methylcytosine (R00595)

## Substrates
* S-adenosyl-L-methionine; cytosine34 in tRNA precursor

## Products
* S-adenosyl-L-homocysteine; 5-methylcytosine34 in tRNA precursor

## Comment
* The human enzyme is specific for C5-methylation of cytosine34 in tRNA precursors. The intron in the human pre-tRNALeu(CAA) is indispensable for the C5-methylation of cytosine in the first position of the anticodon. It is not able to form 5-methylcytosine at positions 48 and 49 of human and yeast tRNA precursors [1].

## Orthologs
* tRNA (cytosine34-C5)-methyltransferase (NSUN2, TRM4, K15335): human NSUN2

## History
* EC 2.1.1.203 created 1976 as EC 2.1.1.29, part transferred 2011 to EC 2.1.1.203

## References
* Brzezicha B et al. Identification of human tRNA:m5C methyltransferase catalysing intron-dependent m5C formation in the first position of the anticodon of the pre-tRNA Leu (CAA). Nucleic Acids Res 34:6034-43 (2006) PMID:17071714
